A human gene variant entry

## Variations
* mutations; OmimVar: 300838

## Networks
* Neuroactive ligand signaling (nt06544)

## Diseases
* X-linked intellectual developmental disorder (H00480)

The variant described above: FRMPD4 mutation
KEGG variant 9758v1, Homo sapiens
Type: Loss of function
Gene: FRMPD4  FERM and PDZ domain-containing protein 4 isoform e

## References
* Piard J et al. FRMPD4 mutations cause X-linked intellectual disability and disrupt dendritic spine morphogenesis. Hum Mol Genet 27:589-600 (2018) doi:10.1093/hmg/ddx426
